MNXR130597: glycerol-3-phosphate 1-O-acyltransferase

Reaction: octadecanoyl-CoA (MNXM1104352) + sn-glycerol 3-phosphate (MNXM66) = 1-Stearoylglycerol 3-phosphate (MNXM165508) + CoA (MNXM727276)
Not balanced or not checked.
Compounds:
- octadecanoyl-CoA (MNXM1104352; chebi:57394), C39H66N7O17P3S, charge -4, SMILES CCCCCCCCCCCCCCCCCC(=O)SCCNC(=O)CCNC(=O)[C@H](O)C(C)(C)COP(=O)([O-])OP(=O)([O-])OC[C@H]1O[C@@H](N2C=NC3=C2N=CN=C3N)[C@H](O)[C@@H]1OP(=O)([O-])[O-]
- sn-glycerol 3-phosphate (MNXM66; chebi:57597), C3H7O6P, charge -2, SMILES O=P([O-])([O-])OC[C@H](O)CO
- 1-Stearoylglycerol 3-phosphate (MNXM165508; sabiorkM:26680)
- CoA (MNXM727276; chebi:57287), C21H32N7O16P3S, charge -4, SMILES CC(C)(COP(=O)([O-])OP(=O)([O-])OC[C@H]1O[C@@H](N2C=NC3=C2N=CN=C3N)[C@H](O)[C@@H]1OP(=O)([O-])[O-])[C@@H](O)C(=O)NCCC(=O)NCCS
EC numbers: 2.3.1.15 (glycerol-3-phosphate 1-O-acyltransferase)

The same reaction in each source database:
- SABIO-RK 11561: sn-Glycerol 3-phosphate + Stearoyl-CoA = Coenzyme A + 1-Stearoylglycerol 3-phosphate
